Class: voltage-gated ion channel

Ligands:
- Approved drug: quinidine (channel blocker; human; PMID 26381170)
- Approved drug: quinidine (channel blocker; mouse; PMID 19934650, 26045093)
- NS004 (activator, non-selective; human)
- NS1619 (activator, non-selective; human)
- VU0546110 (channel blocker; pIC50 5.9; human; PMID 36649421)

Target: KCa5.1
Family: Calcium- and sodium-activated potassium channels (KCa, KNa)
Genes: human KCNU1; mouse Kcnu1; rat Kcnu1